Reaction: 5-hydroxy-6-hydrothymine (MNXM151391) + DNA (MNXM634) = DNA containing 5-hydroxy-6-hydrothymine (MNXM167653)
Not balanced or not checked.
Compounds:
- 5-hydroxy-6-hydrothymine (MNXM151391; metacycM:CPD-18014), C5H8N2O3, charge 0, SMILES CC1(O)CNC(=O)NC1=O
- DNA (MNXM634; keggC:C00039), C15H25O13P2*3, charge 0, SMILES [*][C@H]1C[C@H](OP(=O)(O)OC[C@H]2O[C@@H]([*])C[C@@H]2OP(=O)(O)OC[C@H]2O[C@@H]([*])C[C@@H]2O)[C@@H](CO)O1
- DNA containing 5-hydroxy-6-hydrothymine (MNXM167653; sabiorkM:29691)

The same reaction in each source database:
- SABIO-RK: DNA containing 5-hydroxy-6-hydrothymine = DNA + 5-Hydroxy-6-hydrothymine

Names: DNA-(apurinic or apyrimidinic site) lyase
EC numbers: 4.2.99.18 (DNA-(apurinic or apyrimidinic site) lyase)
Source identifiers: SABIO-RK 13986
MetaNetX MNXR132518
